Pathway figure: Oral intake of Lactobacillus plantarum L‐14 extract alleviates TLR2‐ and AMPK‐mediated obesity‐associated disorders in high‐fat‐diet‐induced obese C57BL/6J mice
Paper: Oral intake of Lactobacillus plantarum L‐14 extract alleviates TLR2‐ and AMPK‐mediated obesity‐associated disorders in high‐fat‐diet‐induced obese C57BL/6J mice. Jaehoon Lee, et al. Cell Prolif. 2021 Jun;54(6):e13039. PMC8168423, F9
Automatic matches of the figure's words to Homo sapiens gene names (unchecked): FAS, MYD88, TLR2, TIRAP, FABP4
Automatic matches of the figure's words to Mus musculus gene names (unchecked): Acc, Fas, Scd1, Myd88, Tlr2, Tirap, Fabp4

Caption: Eexopolysaccharide regulates lipid accumulation and glucose uptake via TLR2 and AMPK signalling pathway. When EPS binds to TLR2 in the cell membrane, MyD88, a downstream adaptor protein of TLR, initiating AMPK signalling cascades. The phosphorylated AMPKα inactivates SREBP‐1c, ACC, FAS and SCD1 by phosphorylation. In addition, the activated AMPKα inhibits the expression of core adipogenesis markers including PPARγ, C/EBPα and FABP4. The reduced PPARγ expression decreases the expression of adiponectin. These changes eventually reduce lipid accumulation in adipocytes. Also, EPS induces phosphorylation of AKT through a direct or indirect pathway and the activated AKT and AMPKα phosphorylates AS160. The activated AS160 can allow GLUT4 translocation to plasma membrane and subsequently enhance glucose uptake
